Organism: Homo sapiens
Location: Cell membrane; Peripheral membrane protein; Peripheral membrane protein; Cell junction; Cell junction; synapse; synapse; presynaptic cell membrane
General function: Involved in protein binding
Specific function: Rab effector involved in exocytosis. May act as scaffold protein that regulates neurotransmitter release at the active zone. Essential for maintaining normal probability of neurotransmitter release and for regulating release during short- term synaptic plasticity
Domains: C2 (PF00168), PDZ (PF00595)

Associated metabolites:
Calcium; Guanosine triphosphate

Gene Ontology:
Function: nucleoside-triphosphatase regulator activity; enzyme regulator activity; cation binding; gtpase regulator activity; small gtpase regulator activity; rab gtpase binding; ion binding; metal ion binding; binding; transition metal ion binding; zinc ion binding; protein binding
Process: transport; intracellular protein transport; establishment of localization; protein transport

References:
PMID 14574404, PMID 15489334, PMID 18669648, PMID 15302935, PMID 19413330, PMID 18220336, PMID 9205841, PMID 12659814, PMID 11438518

Protein: Regulating synaptic membrane exocytosis protein 1 (gene RIMS1, UniProt Q86UR5, HMDBP07972, locus 6q12-q13); also called RIM 1, Rab-3-interacting molecule 1, Rab-3-interacting protein 2